Relations of Homo sapiens PGM2L1 in KEGG, through Pathway Commons
The pairs below are inferred automatically from reactions and complexes. Any citations are for those, not for the pair itself.

PGM2L1 catalyses a step that follows the step catalysed by BPGM; GALT; GAPDH [PMID 183598, 2793178, 3170585, 7144574, 10714828, 17804405 and 3 more].
PGM2L1 catalyses a step that precedes the step catalysed by BPGM [PMID 21045285]; PHGDH [PMID 11751922, 17804405, 18927083, 19235232].